Reaction: ATP + 5-(2-Hydroxyethyl)-4-methylthiazole <-> ADP + 4-Methyl-5-(2-phosphoethyl)-thiazole (SABIO-RK)